Text mining of the figure suggests these Homo sapiens genes: VCAM1, ICAM1, IK, C3, CCL2

Caption: cAMP regulates immune response of astrocytes. The increase in astrocytic cAMP induces A20 and IкB, both of which suppress the activation of NF-кB. cAMP increase can reduce the expression of vascular cell adhesion molecule 1 (VCAM-1), ICAM-1, NO, and C3. cAMP increase has also been shown to either increase of decrease the expression of chemokine (C-C motif) ligand 2 (CCL2). In combination with TNFα, astrocytic cAMP increase can result in the increased expression of IL-1Ra and IL-6. Arrows indicate activating pathways. T-bars indicate inhibiting pathways.
Paper: The Astrocytic cAMP Pathway in Health and Disease. Zhiwen Zhou, et al. Int J Mol Sci. 2019 Feb;20(3):779. PMC6386894, F3
Pathway figure: cAMP regulates immune response of astrocytes
